UMP biosynthesis I

Organisms with evidence: Homo sapiens, Escherichia coli, Arabidopsis thaliana
Source: PlantCyc 17.0

Steps:
1. 2 ATP + L-glutamine + hydrogen carbonate + H2O => L-glutamate + carbamoyl phosphate + 2 ADP + phosphate + 2 H+ (EC 6.3.5.5; CARBPSYN-RXN)
   no enzyme is linked to this step in the database
2. L-aspartate + carbamoyl phosphate => H+ + N-carbamoyl-L-aspartate + phosphate (EC 2.1.3.2; ASPCARBTRANS-RXN)
   enzyme: aspartate carbamoyltransferase [Arabidopsis thaliana], encoded by AT3G20330; evidence: PMID 8041358. Note: The cDNA encoding aspartate carbamoyltransferase in Arabidopsis thaliana has been isolated and partly functionally characterized. Its molecular function of N-carbamoyl-L-aspartate from aspartate and carbamoyl-phosphate has been demonstrated by functionally complementing a auxotrophic yeast mutant deficient in the aspartate carbamoyltransferase activity.
3. H+ + N-carbamoyl-L-aspartate <=> (S)-dihydroorotate + H2O (EC 3.5.2.3; DIHYDROOROT-RXN)
   enzyme: dihydroorotase [Arabidopsis thaliana], encoded by AT4G22930; evidence: PMID 12369616. Note: Dihydroorotase is an enzyme involved in pyrimidine biosynthesis. The activity of this enzyme from Arabidopsis has been demonstrated through functional complementation of an E.coli pyrC mutant, and through direct measurement of dihydroorotase activity in pyrC mutants expressing this enzyme.
4. an electron-transfer quinone + (S)-dihydroorotate [in] => an electron-transfer quinol + orotate [in] (EC 1.3.5.2; DIHYDROOROTATE-DEHYDROGENASE-RXN)
   no enzyme is linked to this step in the database
5. 5-phospho-α-D-ribose 1-pyrophosphate + orotate <=> orotidine 5'-phosphate + pyrophosphate (EC 2.4.2.10; OROPRIBTRANS-RXN)
   enzyme: UMP synthase (orotate phosphoribosyltransferase) [Arabidopsis thaliana], encoded by AT3G54470; evidence: PMID 8041358. Note: The cDNA encoding the bi-functional UMP synthase expressing orotate phosphoribosyltransferase and orotidine-5'-phosphate decarboxylase activity catalyzing the fifth and sixth step in the de novo pyrimidine ribonucleotide biosynthesis has been isolated and partly functionally characterized in Arabidopsis thaliana. Its molecular function(s) of both forming orotidine-5'-monophosphate (OMP) using PRPP and decarboxylating OMP to UMP in the final step has been demonstrated by functionally complementing auxotrophic yeast mutants deficient in both activities.
6. orotidine 5'-phosphate + H+ => UMP + CO2 (EC 4.1.1.23; OROTPDECARB-RXN)
   enzyme: UMP synthase (orotidine-5'-phosphate decarboxylase activity) [Arabidopsis thaliana], encoded by AT3G54470; evidence: PMID 8041358. Note: The cDNA encoding the bi-functional UMP synthase expressing orotate phosphoribosyltransferase and orotidine-5'-phosphate decarboxylase activity catalyzing the fifth and sixth step in the de novo pyrimidine ribonucleotide biosynthesis has been isolated and partly functionally characterized in Arabidopsis thaliana. Its molecular function(s) of both forming orotidine-5'-monophosphate (OMP) using PRPP and decarboxylating OMP to UMP in the final step has been demonstrated by functionally complementing auxotrophic yeast mutants deficient in both activities.

Genes (3): AT3G20330, AT4G22930, AT3G54470

Identifier: PWY-5686
Pathway class: UMP Biosynthesis
Part of: superpathway of pyrimidine ribonucleotides de novo biosynthesis
Linked pathways: carbamoyl phosphate -> L-arginine biosynthesis I (via L-ornithine); L-glutamine -> L-glutamine biosynthesis I; UMP -> pyrimidine ribonucleotides interconversion -> pyrimidine salvage pathway; 5-phospho-α-D-ribose 1-pyrophosphate -> PRPP biosynthesis
References: PMID 12369616, 14977572, 16024685, 16669783, 8619816, 2876681, 9490773, 16664505, 12810710, 8041358, 1303803, 12372626

Summary:
General background: Besides purines (see superpathway of purine nucleotides de novo biosynthesis I) pyrimidines represent the other class of nucleotides found in all living organisms. Pyrimidines belong to the most important cellular components involved in growth, development and reproduction of plants as well as a large number of essential metabolic progressions such as interconversions from sugar to polysaccharides to glycoproteins and phospholipids [PMID 12369616] [PMID 14977572] [PMID 16024685] [PMID 16669783]. The de novo biosynthesis of pyrimidine nucleotide (this pathway) appears to be one of the most ancient biochemical pathways as it is evolutionary conserved in all species. Although the enzymatic steps in this pathway are conserved throughout all living beings some differences in the enzymes are perceptible between plants and other organisms. While in plants the first three steps are catalyzed by three different proteins such as in bacteria mammals proceed via one multifunctional protein, i.e. CAD (Carbamoylphosphate/synthase-Aspartate/transcarbamoylase-Dihydroorotase) [PMID 8619816]. But then, the last two steps of the pathway are carried out by a bi-functional enzyme in plants and mammals (UMP synthetase) [PMID 2876681] [PMID 9490773] whereas bacteria express two separate proteins for that purpose. Insofar, the plant pathway in terms of enzymes resembles a chimera between prokaryotes and other eukaryotic organisms. All the enzymatic steps but one takes place in the chloroplast [PMID 16664505]. The one exception is the reaction catalyzed by dihydroorotate dehydrogenase, forming orotate (OA) from dihydroorotate (DHO) that has been found to occur in the mitochondria. Therefore the de novo pyrimidine biosynthesis pathway is distributed between two different subcellular locations implying the involvement of transporters. These transporters have to organize the transport of DHO into and OR out of the mitochondria to provide the UMP synthase with the substrate for the final reaction that forms UMP. So far, none of those transporters have been identified yet but recent research concerning a large family of nucleoside transporters in Arabidopsis thaliana indicate that some of them may be functional complementary to transporters involved in yeast pyrimidine metabolism such as the yeast uracil permease [PMID 12810710]. About the pathway: The de novo pyrimidine nucleotide biosynthetic pathway comprises of six enzymatic steps converting carbamoyl phosphate (CP), aspartate and 5-phosphoribosyl-1-pyrophosphate (PRPP) to the first pyrimidin, i.e. uridine-5'-monophosphate (UMP). The first enzyme, carbamoylphosphate synthase (CPSase) forms carbamoyl-phosphate which is not only an intermediate of pyrimidine synthesis but also a precursor for arginine biosynthesis I (via L-ornithine). The CPAse in plants consists of two subunits which are encoded by different genes. The small subunit (CarA - At3g27740) of CPAse exhibits glutamine amidotransferase activity (EC 6.3.5.5) whereas the large subunit (CarB - At1g29900) catalyzes the CPAse reaction (see ammonium + CO2 + 2 ATP + H2O → carbamoyl-phosphate + 2 ADP + phosphate + 3 H+) and is discussed as having regulatory properties. However, the enzyme has not yet been isolated and functionally characterized in Arabidosis. The next step catalyzed by aspartate transcarbamoylase (ATCase) condensates CP with aspartate and forms carbamoylaspartate (CA) [PMID 8041358] which is cyclizised in the following reaction top form the pyrimidine ring in dihydroorotate. The cDNA of Arabidopsis thaliana encoding for the corresponding enzyme, i.e. dihydroorotase has been isolated but remains to be characterized. The dihydroorotic dehydrogenase, the enzyme oxidizing dihydroorotate to yield orotate has been identified in Arabidopsis by functional complementation of auxotrophic yeast mutants [PMID 1303803] and its purified form shown to be structurally and biochemically different from the corresponding animal enzyme [PMID 12372626]. The final two steps, the condensation of orotate with PRPP forming orotidine 5'-monophosphate (OMP) followed by the decarboylation or OMP to finally form UMP is carried out by the bi-functional UMP synthase. The gene encoding this enzyme merges orotate phosphoribosyltransferase activity (5'-domain) and orotidylate decarboxylase acitivity (3'-domain) which has been shown by functional complementation in yeast mutants deficient in either one of those activities [PMID 8041358]. This step is considered as the rate-limiting step of the overall de novo biosynthesis of pyrimidine nucleotides [PMID 9490773].
